A compound

Properties
- Formula: C24H30O6
- Exact mass: 414.2042
- Mol weight: 414.49

Classification
- Phytochemical compounds > Phenylpropanoids > Lignans > Lignans

This compound is Magnoshinin.
KEGG compound C10658

Cross-references
- CAS: 86702-02-5
- PubChem: 12841
- KNApSAcK: C00000725
- NIKKAJI: J473.396G
